EC 4.2.3.68: beta-eudesmol synthase (BRENDA)
Reaction: (2E,6E)-farnesyl diphosphate + H2O = beta-eudesmol + diphosphate
Class: Lyases > Carbon-oxygen lyases > Acting on phosphates
Synonyms: ZSS2
MetaCyc pathways: eudesmol biosynthesis

Yu, F.; Harada, H.; Yamasaki, K.; Okamoto, S.; Hirase, S.; Tanaka, Y.; Misawa, N.; Utsumi, R. Isolation and functional characterization of a beta-eudesmol synthase, a new sesquiterpene synthase from Zingiber zerumbet Smith (2008), FEBS Lett., 582, 565-572.
Organisms: Zingiber zerumbet, Zingiber zerumbet Smith
Protein: ZSS2 (B1B1U4) [Zingiber zerumbet, Zingiber zerumbet Smith]
Substrates and products: (2E,6E)-farnesyl diphosphate + H2O -> beta-eudesmol + diphosphate (product: beta-eudesmol accounts for 72.4% of the total products, followed by 10-epi-gamma-eudesmol at 11.2%, alpha-eudesmol at 7.1% and aristolene at 6.1%) [Zingiber zerumbet, Zingiber zerumbet Smith]
Expression: strong seasonal variations in accumulation of transcript, strongest expression in summer [Zingiber zerumbet]
Source tissue: no expression in leaf [Zingiber zerumbet]; rhizome (strong seasonal variations in accumulation of transcript, strongest expression in summer) [Zingiber zerumbet]; stem (less abundant than in rhizome) [Zingiber zerumbet]
Cloning: expression in Escherichia coli [Zingiber zerumbet]
Application: synthesis (introduction of a gene cluster encoding six enzymes of the mevalonate pathway into Escherichia coli and coexpression with ZSS2. When supplemented with mevalonate, the engineered Escherichia coli produces a similar sesquiterpene profile to that produced in the in vitro enzyme assay, and the yield of beta-eudesmol reaches 100 mg/l) [Zingiber zerumbet]
Names used: ZSS2 [Zingiber zerumbet]

Lee, S.; Ryu, S.; Choi, I.; Kim, M. Biosynthesis of eudesmane-type sesquiterpenoids by the wood-rotting fungus, Polyporus brumalis, on specific medium, including inorganic magnesium sourced (2016), J. Korean Wood Sci. Technol., 44, 253-263 .
Organisms: Polyporus brumalis
Natural substrates and products: (2E,6E)-farnesyl diphosphate -> beta-eudesmol + diphosphate
Metals and ions: Mg2+ (required)

Hattan, J.I.; Shindo, K.; Sasaki, T.; Misawa, N. Isolation and functional characterization of new terpene synthase genes from traditional edible plants (2018), J. Oleo Sci., 67, 1235-1246 .
Organisms: Chengiopanax sciadophylloides, Curcuma zedoaria, Eleutherococcus sieboldianus
Natural substrates and products: (2E,6E)-farnesyl diphosphate -> beta-eudesmol + diphosphate [Curcuma zedoaria, Chengiopanax sciadophylloides, Eleutherococcus sieboldianus]
Source tissue: leaf [Chengiopanax sciadophylloides, Eleutherococcus sieboldianus]; rhizome [Curcuma zedoaria]
Cloning: expressed in Escherichia coli BL21-CodonPlus(DE3) cells [Curcuma zedoaria, Chengiopanax sciadophylloides, Eleutherococcus sieboldianus]
Names used: TPS1 [Curcuma zedoaria, Eleutherococcus sieboldianus]; TPS3 [Chengiopanax sciadophylloides]